Curated chemical-gene interactions, Comparative Toxicogenomics Database (part 9 of 14)
Organism: Homo sapiens

- [the compound co-treated with Cycloheximide] results in decreased expression of EIF5 mRNA (PMID 19684285)
- [Estradiol co-treated with the compound] results in decreased expression of ELAPOR1 mRNA (PMID 19619570)
- U 0126 inhibits the reaction [the compound results in increased expression of ELAVL1 protein] (PMID 19962423)
- Cycloheximide inhibits the reaction [the compound results in increased expression of ELF4 mRNA] (PMID 11007951)
- [Estradiol co-treated with the compound] results in increased expression of ELF5 mRNA (PMID 19619570)
- [the compound co-treated with Cycloheximide] results in increased expression of ELK1 mRNA (PMID 19684285)
- [Estradiol co-treated with the compound] results in increased expression of ELK3 mRNA (PMID 19619570)
- [Estradiol co-treated with the compound] results in decreased expression of ELOVL2 mRNA (PMID 19619570)
- [the compound co-treated with 2-methyl-2H-pyrazole-3-carboxylic acid (2-methyl-4-o-tolylazophenyl)amide] results in decreased expression of EN2 mRNA (PMID 29704546)
- [the compound co-treated with Cycloheximide] results in decreased expression of ENC1 mRNA (PMID 19684285)
- Cycloheximide inhibits the reaction [the compound results in decreased expression of ENDOG mRNA] (PMID 11007951)
- 2-methyl-2H-pyrazole-3-carboxylic acid (2-methyl-4-o-tolylazophenyl)amide inhibits the reaction [the compound results in decreased expression of ENO1 mRNA] (PMID 23152189)
- alpha-naphthoflavone inhibits the reaction [the compound results in decreased expression of ENO1 mRNA] (PMID 23152189)
- alpha-naphthoflavone inhibits the reaction [Oxygen deficiency inhibits the reaction [the compound results in increased activity of ENPP2 mRNA]] (PMID 19028555)
- alpha-naphthoflavone inhibits the reaction [the compound results in increased activity of ENPP2 mRNA] (PMID 19028555)
- Oxygen deficiency inhibits the reaction [the compound results in increased activity of ENPP2 mRNA] (PMID 19028555)
- [Estradiol co-treated with the compound] results in increased expression of ENTPD1 mRNA (PMID 19619570)
- [the compound co-treated with TGFB1 protein] results in increased expression of ENTPD1 mRNA (PMID 27783946)
- the compound promotes the reaction [EP300 protein binds to PTGS2 promoter] (PMID 19056653)
- [Triiodothyronine co-treated with the compound] results in decreased expression of EPB41L3 mRNA (PMID 14761676)
- Cycloheximide inhibits the reaction [the compound results in decreased expression of EPYC mRNA] (PMID 11007951)
- [Estradiol co-treated with the compound] results in increased expression of ERBB4 mRNA (PMID 19619570)
- [Estradiol co-treated with the compound] results in increased expression of ERC2 mRNA (PMID 19619570)
- 2-methyl-2H-pyrazole-3-carboxylic acid (2-methyl-4-o-tolylazophenyl)amide inhibits the reaction [[the compound co-treated with IL1B protein] results in increased expression of EREG mRNA] (PMID 23625689)
- 2-methyl-2H-pyrazole-3-carboxylic acid (2-methyl-4-o-tolylazophenyl)amide inhibits the reaction [the compound results in increased expression of EREG mRNA] (PMID 23625689)
- 2-methyl-2H-pyrazole-3-carboxylic acid (2-methyl-4-o-tolylazophenyl)amide inhibits the reaction [the compound results in increased secretion of EREG protein] (PMID 23625689)
- batimastat inhibits the reaction [the compound results in increased secretion of EREG protein] (PMID 27117977)
- [the compound co-treated with IL1B protein] results in increased expression of EREG mRNA (PMID 23625689)
- 2-methyl-2H-pyrazole-3-carboxylic acid (2-methyl-4-o-tolylazophenyl)amide inhibits the reaction [the compound results in decreased expression of ESR1 protein] (PMID 32986415)
- benzyloxycarbonylleucyl-leucyl-leucine aldehyde inhibits the reaction [the compound results in decreased expression of ESR1 protein] (PMID 32986415)
- benzyloxycarbonylleucyl-leucyl-leucine aldehyde inhibits the reaction [the compound results in increased degradation of ESR1 protein] (PMID 12612060)
- ESR1 protein results in increased susceptibility to the compound (PMID 11281733)
- [Estradiol co-treated with the compound] promotes the reaction [ESR1 protein binds to GREB1 promoter] (PMID 24299737)
- [Estradiol co-treated with the compound] promotes the reaction [ESR1 protein binds to TFF1 promoter] (PMID 24299737)
- [Estradiol co-treated with the compound] results in decreased expression of and results in increased degradation of ESR1 protein (PMID 12612060)
- [Estradiol co-treated with the compound] results in increased ubiquitination of ESR1 protein (PMID 12612060)
- Metformin inhibits the reaction [the compound promotes the reaction [ESR1 protein binds to POU5F1 promoter]] (PMID 22132214)
- [the compound co-treated with Oxygen deficiency] results in increased activity of ESR1 protein (PMID 19578757)
- the compound inhibits the reaction [ESR1 protein binds to ESR2 promoter] (PMID 15207704)
- the compound inhibits the reaction [Estradiol binds to ESR1 protein] (PMID 12021401)
- the compound inhibits the reaction [Estradiol promotes the reaction [ESR1 protein binds to SP1 protein]] (PMID 16675542)
- the compound inhibits the reaction [Estradiol results in decreased expression of ESR1 protein] (PMID 19416221)
- the compound promotes the reaction [ESR1 protein binds to ESR1 gene] (PMID 19574409, 19574409)
- the compound promotes the reaction [ESR1 protein binds to GREB1 gene] (PMID 19574409)
- the compound promotes the reaction [ESR1 protein binds to HSPB8 promoter] (PMID 22071320)
- the compound promotes the reaction [ESR1 protein binds to JAK1 gene] (PMID 19574409)
- the compound promotes the reaction [ESR1 protein binds to POU5F1 promoter] (PMID 22132214)
- the compound promotes the reaction [ESR1 protein binds to RERG gene] (PMID 19574409)
- the compound promotes the reaction [ESR1 protein binds to SYT12 gene] (PMID 19574409)
- the compound promotes the reaction [ESR1 protein binds to TBL1XR1 gene] (PMID 19574409)
- the compound promotes the reaction [ESR1 protein binds to TFF1 promoter] (PMID 22071320)
- the compound promotes the reaction [ESR1 protein binds to TIPARP 3' UTR] (PMID 19574409)
- the compound promotes the reaction [ESR1 protein binds to TSKU promoter] (PMID 22071320)
- the compound promotes the reaction [Estradiol results in decreased expression of ESR1 protein] (PMID 24299737, 32986415)
- the compound promotes the reaction [Estradiol results in increased degradation of ESR1 protein] (PMID 10922479)
- the compound results in increased degradation of and results in decreased expression of ESR1 protein (PMID 12612060)
- the compound inhibits the reaction [Cycloheximide promotes the reaction [Estradiol results in increased expression of ESR2 mRNA]] (PMID 15207704)
- the compound inhibits the reaction [Estradiol results in increased expression of ESR2 mRNA] (PMID 15207704)
- the compound inhibits the reaction [Estradiol results in increased expression of ESR2 mRNA mutant form] (PMID 15207704)
- [Estradiol co-treated with the compound] results in decreased expression of ETS2 mRNA (PMID 19619570)
- [Estradiol co-treated with the compound] results in decreased expression of ETV5 mRNA (PMID 19619570)
- [Endosulfan co-treated with the compound] results in increased expression of EXO1 mRNA (PMID 26159488)
- [Endosulfan co-treated with the compound] results in increased expression of EXO1 protein (PMID 36753968)
- [the compound co-treated with 2-methyl-2H-pyrazole-3-carboxylic acid (2-methyl-4-o-tolylazophenyl)amide] results in decreased expression of EXO5 mRNA (PMID 29704546)
- Cycloheximide inhibits the reaction [the compound results in decreased expression of EXT2 mRNA] (PMID 11007951)
- Cycloheximide inhibits the reaction [the compound results in decreased expression of F12 mRNA] (PMID 11007951)
- [Estradiol co-treated with the compound] results in increased expression of FAM110B mRNA (PMID 19619570)
- [Endosulfan co-treated with the compound] results in increased expression of FAM111B mRNA (PMID 26159488)
- [Estradiol co-treated with the compound] results in increased expression of FAM149A mRNA (PMID 19619570)
- [the compound co-treated with 2-methyl-2H-pyrazole-3-carboxylic acid (2-methyl-4-o-tolylazophenyl)amide] results in increased expression of FAM241A mRNA (PMID 29704546)
- the compound inhibits the reaction [Endosulfan results in decreased expression of FAM99A mRNA] (PMID 26159488)
- [the compound co-treated with 2-methyl-2H-pyrazole-3-carboxylic acid (2-methyl-4-o-tolylazophenyl)amide] results in decreased expression of FANCA mRNA (PMID 29704546)
- Cycloheximide inhibits the reaction [the compound results in decreased expression of FASLG mRNA] (PMID 11007951)
- the compound promotes the reaction [Estradiol results in decreased expression of FAU mRNA] (PMID 11179685)
- [the compound co-treated with Cycloheximide] results in increased expression of FBL mRNA (PMID 19684285)
- [Estradiol co-treated with the compound] results in increased expression of FBP1 mRNA (PMID 19619570)
- [Endosulfan co-treated with the compound] results in increased expression of FBXW10 mRNA (PMID 26159488)
- [Endosulfan co-treated with the compound] results in increased expression of FBXW10B mRNA (PMID 26159488)
- pifithrin inhibits the reaction [the compound results in increased expression of FDXR mRNA] (PMID 20064835)
- [Estradiol co-treated with the compound] results in increased expression of FGF13 mRNA (PMID 19619570)
- 2-methyl-2H-pyrazole-3-carboxylic acid (2-methyl-4-o-tolylazophenyl)amide inhibits the reaction [the compound results in increased expression of FGF2 mRNA] (PMID 23625689)
- the compound inhibits the reaction [Glucose results in increased expression of FGF21 mRNA] (PMID 27226639)
- N-(2-(3H-indol-3-yl)ethyl)-9-isopropyl-2-(5-methyl-3-pyridyl)purin-6-amine inhibits the reaction [the compound results in increased expression of FGF9 mRNA] (PMID 30203000)
- Cycloheximide inhibits the reaction [the compound results in decreased expression of FGL2 mRNA] (PMID 11007951)
- [the compound co-treated with Cycloheximide] results in increased expression of FHIT mRNA (PMID 19684285)
- [Estradiol co-treated with the compound] results in decreased expression of FHL1 mRNA (PMID 19619570)
- [Estradiol co-treated with the compound] results in decreased expression of FHL2 mRNA (PMID 19619570)
- [Estradiol co-treated with the compound] results in decreased expression of FILIP1L mRNA (PMID 19619570)
- [the compound co-treated with Cycloheximide] results in increased expression of FMR1 mRNA (PMID 19684285)
- [Estradiol co-treated with the compound] results in decreased expression of FN1 mRNA (PMID 19619570)
- [Estradiol co-treated with the compound] results in decreased expression of FNDC3B mRNA (PMID 19619570)
- [Endosulfan co-treated with the compound] results in decreased expression of FOLH1 mRNA (PMID 26159488)
- [Endosulfan co-treated with the compound] results in decreased expression of FOLH1B mRNA (PMID 26159488)
- [Estradiol co-treated with the compound] results in increased expression of FOLR1 mRNA (PMID 19619570)
- 2-(2-amino-3-methoxyphenyl)-4H-1-benzopyran-4-one inhibits the reaction [the compound results in increased phosphorylation of FOS protein] (PMID 24469321)
- alpha-naphthoflavone inhibits the reaction [the compound inhibits the reaction [Estradiol results in increased expression of FOS mRNA]] (PMID 10478842)
- [Estradiol co-treated with the compound] results in decreased expression of FOS mRNA (PMID 19619570)
- pyrazolanthrone inhibits the reaction [the compound results in increased phosphorylation of FOS protein] (PMID 24469321)
- the compound inhibits the reaction [Estradiol results in increased expression of FOS mRNA] (PMID 10478842, 10620335)
- the compound promotes the reaction [FOS protein binds to MMP1 promoter] (PMID 24469321)
- the compound results in increased phosphorylation of and affects the localization of FOS protein (PMID 24469321)
- pifithrin inhibits the reaction [the compound results in increased expression of FOSB mRNA] (PMID 20064835)
- 2-methyl-2H-pyrazole-3-carboxylic acid (2-methyl-4-o-tolylazophenyl)amide inhibits the reaction [the compound results in increased expression of FOSL1 mRNA] (PMID 23625689)
- FOXA1 protein affects the susceptibility to the compound (PMID 22596188)
- the compound promotes the reaction [FOXA1 protein binds to NR3C1 protein] (PMID 22596188)
- alpha-naphthoflavone inhibits the reaction [the compound results in decreased phosphorylation of FOXO3 protein] (PMID 22266097)
- fostriecin inhibits the reaction [the compound inhibits the reaction [Benzo(a)pyrene results in increased phosphorylation of FOXO3 protein]] (PMID 24954032)
- Mifepristone inhibits the reaction [the compound results in decreased phosphorylation of FOXO3 protein] (PMID 22266097)
- Okadaic Acid inhibits the reaction [the compound inhibits the reaction [Benzo(a)pyrene results in increased phosphorylation of FOXO3 protein]] (PMID 24954032)
- PGR protein promotes the reaction [the compound results in decreased phosphorylation of FOXO3 protein] (PMID 22266097)
- the compound inhibits the reaction [Benzo(a)pyrene results in increased phosphorylation of FOXO3 protein] (PMID 24954032)
- Cycloheximide inhibits the reaction [the compound results in decreased expression of FRK mRNA] (PMID 11007951)
- [Estradiol co-treated with the compound] results in decreased expression of FRK mRNA (PMID 19619570)
- [Estradiol co-treated with the compound] results in increased expression of FRMD4B mRNA (PMID 19619570)
- alpha-naphthoflavone inhibits the reaction [the compound results in decreased expression of FSHR protein] (PMID 20823264)
- Cycloheximide inhibits the reaction [the compound results in increased expression of FST mRNA] (PMID 11007951)
- the compound promotes the reaction [Estradiol results in decreased expression of FTH1 mRNA] (PMID 11179685)
- Cycloheximide inhibits the reaction [the compound results in increased expression of FUT4 mRNA] (PMID 11007951)
- [Estradiol co-treated with the compound] results in increased expression of FUT9 mRNA (PMID 19619570)
- [Estradiol co-treated with the compound] results in decreased expression of FYN mRNA (PMID 19619570)
- Cycloheximide inhibits the reaction [the compound results in decreased expression of FZD7 mRNA] (PMID 11007951)
- [Endosulfan co-treated with the compound] results in decreased expression of G6PC1 mRNA (PMID 26159488)
- [Endosulfan co-treated with the compound] results in decreased expression of G6PC1 protein (PMID 26159488)
- Endosulfan promotes the reaction [the compound results in decreased expression of G6PC1 mRNA] (PMID 31520823)
- Endosulfan promotes the reaction [the compound results in decreased expression of G6PC1 protein] (PMID 26159488)
- the compound inhibits the reaction [SRC protein results in increased expression of G6PC1 mRNA] (PMID 31520823)
- the compound inhibits the reaction [TIPARP protein results in increased expression of G6PC1 mRNA] (PMID 31520823)
- the compound promotes the reaction [Endosulfan results in decreased expression of G6PC1 mRNA] (PMID 31520823)
- [Endosulfan co-treated with the compound] results in increased expression of G6PC2 mRNA (PMID 26159488)
- [Estradiol co-treated with the compound] results in increased expression of GABBR2 mRNA (PMID 19619570)
- pifithrin inhibits the reaction [the compound results in increased expression of GADD45A mRNA] (PMID 20064835)
- [Estradiol co-treated with the compound] results in decreased expression of GAL mRNA (PMID 19619570)
- [the compound co-treated with Cycloheximide] results in decreased expression of GALNT1 mRNA (PMID 19684285)
- [Estradiol co-treated with the compound] results in increased expression of GALNT12 mRNA (PMID 19619570)
- [Estradiol co-treated with the compound] results in increased expression of GALR2 mRNA (PMID 19619570)
- the compound inhibits the reaction [Endosulfan results in decreased expression of GARIN2 mRNA] (PMID 26159488)
- Cycloheximide inhibits the reaction [the compound results in decreased expression of GAS1 mRNA] (PMID 11007951)
- [the compound co-treated with 2-methyl-2H-pyrazole-3-carboxylic acid (2-methyl-4-o-tolylazophenyl)amide] results in increased expression of GCLC mRNA (PMID 29704546)
- 2-methyl-2H-pyrazole-3-carboxylic acid (2-methyl-4-o-tolylazophenyl)amide inhibits the reaction [the compound results in increased expression of GDA mRNA] (PMID 23625689)
- [Endosulfan co-treated with the compound] results in increased expression of GDF15 mRNA (PMID 26159488)
- [Estradiol co-treated with the compound] results in increased expression of GDF15 mRNA (PMID 19619570)
- pifithrin inhibits the reaction [the compound results in increased expression of GDF15 mRNA] (PMID 20064835)
- [Estradiol co-treated with the compound] results in decreased expression of GEM mRNA (PMID 19619570)
- [Estradiol co-treated with the compound] results in decreased expression of GFRA1 mRNA (PMID 19619570)
- [the compound co-treated with 2-methyl-2H-pyrazole-3-carboxylic acid (2-methyl-4-o-tolylazophenyl)amide] results in decreased expression of GFRA2 mRNA (PMID 29704546)
- [Estradiol co-treated with the compound] results in decreased expression of GGH mRNA (PMID 19619570)
- [the compound co-treated with 2-methyl-2H-pyrazole-3-carboxylic acid (2-methyl-4-o-tolylazophenyl)amide] results in decreased expression of GGT8P mRNA (PMID 29704546)
- Endosulfan inhibits the reaction [the compound results in decreased expression of GHR mRNA] (PMID 26159488)
- [Estradiol co-treated with the compound] results in increased expression of GHR mRNA (PMID 19619570)
- [Estradiol co-treated with the compound] results in decreased expression of GJA1 mRNA (PMID 19619570)
- the compound results in decreased expression of and results in decreased activity of GJA1 protein (PMID 19121332)
- [Estradiol co-treated with the compound] results in decreased expression of GLRA3 mRNA (PMID 19619570)
- [Endosulfan co-treated with the compound] results in decreased expression of GLYAT mRNA (PMID 26159488)
- [Endosulfan co-treated with the compound] results in decreased expression of GLYATL1 mRNA (PMID 26159488)
- the compound inhibits the reaction [Estradiol results in decreased expression of GNAS mRNA] (PMID 11179685)
- [Endosulfan co-treated with the compound] results in decreased expression of GNMT mRNA (PMID 26159488)
- [the compound co-treated with 2-methyl-2H-pyrazole-3-carboxylic acid (2-methyl-4-o-tolylazophenyl)amide] results in increased expression of GOLGA2P10 mRNA (PMID 29704546)
- [Estradiol co-treated with the compound] results in increased expression of GOLM1 mRNA (PMID 19619570)
- [the compound co-treated with Cycloheximide] results in increased expression of GPAA1 mRNA (PMID 19684285)
- 2-methyl-2H-pyrazole-3-carboxylic acid (2-methyl-4-o-tolylazophenyl)amide inhibits the reaction [the compound results in increased expression of GPAT3 mRNA] (PMID 23625689)
- [the compound co-treated with 2-methyl-2H-pyrazole-3-carboxylic acid (2-methyl-4-o-tolylazophenyl)amide] results in increased expression of GPATCH2 mRNA (PMID 29704546)
- 2-methyl-2H-pyrazole-3-carboxylic acid (2-methyl-4-o-tolylazophenyl)amide inhibits the reaction [the compound results in decreased expression of GPI mRNA] (PMID 23152189)
- alpha-naphthoflavone inhibits the reaction [the compound results in decreased expression of GPI mRNA] (PMID 23152189)
- [Estradiol co-treated with the compound] results in decreased expression of GPNMB mRNA (PMID 19619570)
- Cycloheximide inhibits the reaction [the compound results in increased expression of GPR37 mRNA] (PMID 11007951)
- [Estradiol co-treated with the compound] results in decreased expression of GPR87 mRNA (PMID 19619570)
- [Endosulfan co-treated with the compound] results in increased expression of GPRC5B mRNA (PMID 26159488)
- [Endosulfan co-treated with the compound] results in increased expression of GPX2 mRNA (PMID 26159488)
- [Estradiol co-treated with the compound] results in increased expression of GPX2 mRNA (PMID 19619570)
- [Estradiol co-treated with the compound] results in increased expression of GRB14 mRNA (PMID 19619570)
- [Estradiol co-treated with the compound] results in decreased expression of GREB1 mRNA (PMID 19619570)
- 2-methyl-2H-pyrazole-3-carboxylic acid (2-methyl-4-o-tolylazophenyl)amide inhibits the reaction [the compound results in increased expression of GREM1 mRNA] (PMID 29704546)
- [the compound co-treated with Cycloheximide] results in decreased expression of GRN mRNA (PMID 19684285)
- Cycloheximide inhibits the reaction [the compound results in decreased expression of GSK3B mRNA] (PMID 11007951)
- 2-methyl-2H-pyrazole-3-carboxylic acid (2-methyl-4-o-tolylazophenyl)amide inhibits the reaction [the compound results in decreased expression of GSR mRNA] (PMID 23152189)
- alpha-naphthoflavone inhibits the reaction [the compound results in decreased expression of GSR mRNA] (PMID 23152189)
- [the compound co-treated with Rifampin] results in increased expression of GSTA1 mRNA (PMID 29162470)
- [the compound co-treated with 2-methyl-2H-pyrazole-3-carboxylic acid (2-methyl-4-o-tolylazophenyl)amide] results in decreased expression of GTPBP3 mRNA (PMID 29704546)
- Endosulfan inhibits the reaction [the compound results in decreased expression of GYS2 mRNA] (PMID 26159488)
- Endosulfan inhibits the reaction [the compound results in decreased expression of GZMK mRNA] (PMID 26159488)
- [the compound co-treated with 2-methyl-2H-pyrazole-3-carboxylic acid (2-methyl-4-o-tolylazophenyl)amide] results in decreased expression of H1-4 mRNA (PMID 29704546)
- the compound inhibits the reaction [Estradiol results in increased expression of H3-3A mRNA] (PMID 11179685)
- [2-amino-1-methyl-6-phenylimidazo(4,5-b)pyridine co-treated with 4-biphenylamine co-treated with Benzo(a)pyrene co-treated with the compound] results in decreased methylation of H3-4 protein (PMID 17468514)
- [Endosulfan co-treated with the compound] results in increased expression of H3C1 mRNA (PMID 26159488)
- [Endosulfan co-treated with the compound] results in increased expression of H3C2 mRNA (PMID 26159488)
- the compound inhibits the reaction [Estradiol results in increased acetylation of H4C16 promoter] (PMID 16489025)
- the compound promotes the reaction [H4C16 protein modified form binds to PTGS2 promoter] (PMID 19056653)
- [Endosulfan co-treated with the compound] results in decreased expression of HAO2 mRNA (PMID 26159488)
- 2-methyl-2H-pyrazole-3-carboxylic acid (2-methyl-4-o-tolylazophenyl)amide inhibits the reaction [the compound results in increased expression of HAS3 mRNA] (PMID 23625689)
- [Estradiol co-treated with the compound] results in increased expression of HCAR3 mRNA (PMID 19619570)
- HDAC1 mutant form inhibits the reaction [[IL1B protein co-treated with the compound] results in increased expression of IL6 mRNA] (PMID 20511231)
- [IL1B protein co-treated with the compound] inhibits the reaction [HDAC1 protein binds to IL6 promoter] (PMID 20511231)
- HDAC3 mutant form inhibits the reaction [[IL1B protein co-treated with the compound] results in increased expression of IL6 mRNA] (PMID 20511231)
- [IL1B protein co-treated with the compound] inhibits the reaction [HDAC3 protein binds to IL6 promoter] (PMID 20511231)
- [Estradiol co-treated with the compound] results in increased expression of HEBP1 mRNA (PMID 19619570)
- [the compound co-treated with 2-methyl-2H-pyrazole-3-carboxylic acid (2-methyl-4-o-tolylazophenyl)amide] results in increased expression of HECW2 mRNA (PMID 29704546)
- [Estradiol co-treated with the compound] results in decreased expression of HEG1 mRNA (PMID 19619570)
- [Estradiol co-treated with the compound] results in decreased expression of HERC5 mRNA (PMID 19619570)
- [Estradiol co-treated with the compound] results in increased expression of HERC6 mRNA (PMID 19619570)
- [Estradiol co-treated with the compound] results in increased expression of HEY1 mRNA (PMID 19619570)
- [Triiodothyronine co-treated with the compound] results in decreased expression of HGC6.3 mRNA (PMID 14761676)
- [Estradiol co-treated with the compound] results in decreased expression of HHIPL2 mRNA (PMID 19619570)
- [Oxygen deficiency co-treated with the compound] results in decreased stability of HIF1A protein (PMID 18072750)
- 2-methyl-2H-pyrazole-3-carboxylic acid (2-methyl-4-o-tolylazophenyl)amide inhibits the reaction [the compound results in increased expression of HIPK2 mRNA] (PMID 29704546)
- [Endosulfan co-treated with the compound] results in decreased expression of HJV mRNA (PMID 26159488)
- 2-methyl-2H-pyrazole-3-carboxylic acid (2-methyl-4-o-tolylazophenyl)amide inhibits the reaction [the compound results in decreased expression of HK1 mRNA] (PMID 23152189)
- alpha-naphthoflavone inhibits the reaction [the compound results in decreased expression of HK1 mRNA] (PMID 23152189)
- [Endosulfan co-treated with the compound] results in increased expression of HK2 protein (PMID 36753968)
- Endosulfan inhibits the reaction [the compound results in increased expression of HK2 mRNA] (PMID 26159488)
- [Estradiol co-treated with the compound] results in decreased expression of HLA-A mRNA (PMID 19619570)
- [Estradiol co-treated with the compound] results in decreased expression of HLA-B mRNA (PMID 19619570)
- [Estradiol co-treated with the compound] results in decreased expression of HLA-C mRNA (PMID 19619570)
- [Estradiol co-treated with the compound] results in decreased expression of HLA-F mRNA (PMID 19619570)
- [Estradiol co-treated with the compound] results in increased expression of HLA-G mRNA (PMID 19619570)
- [Endosulfan co-treated with the compound] results in decreased expression of HMGCS2 mRNA (PMID 26159488)
- [Mercuric Chloride co-treated with the compound] results in increased expression of HMOX1 mRNA (PMID 20837117)
- [sodium arsenite co-treated with the compound] results in increased expression of HMOX1 mRNA (PMID 20188822)
- the compound promotes the reaction [Arsenic Trioxide results in increased expression of HMOX1 mRNA] (PMID 35872050)
- the compound promotes the reaction [Arsenic Trioxide results in increased expression of HMOX1 protein] (PMID 35872050)
- the compound promotes the reaction [sulforaphane results in increased expression of HMOX1 mRNA] (PMID 23583297)
- [tin mesoporphyrin co-treated with the compound] results in increased expression of HMOX1 mRNA (PMID 20188822)
- [tin mesoporphyrin results in decreased activity of HMOX1 protein] promotes the reaction [Methylmercury Compounds results in decreased susceptibility to the compound] (PMID 23541843)
- [Endosulfan co-treated with the compound] results in decreased expression of HNF1A-AS1 mRNA (PMID 26159488)
- [Estradiol co-treated with the compound] results in decreased expression of HNMT mRNA (PMID 19619570)
- [Estradiol co-treated with the compound] results in increased expression of HOPX mRNA (PMID 19619570)
- [Estradiol co-treated with the compound] results in decreased expression of HPGD mRNA (PMID 19619570)
- [Endosulfan co-treated with the compound] results in decreased expression of HRG mRNA (PMID 26159488)
- [Endosulfan co-treated with the compound] results in decreased expression of HSD17B6 mRNA (PMID 26159488)
- [Endosulfan co-treated with the compound] results in decreased expression of HSD3B1 mRNA (PMID 26159488)
- [the compound co-treated with 2-methyl-2H-pyrazole-3-carboxylic acid (2-methyl-4-o-tolylazophenyl)amide] results in decreased expression of HSPA1A mRNA (PMID 29704546)
- [the compound co-treated with 2-methyl-2H-pyrazole-3-carboxylic acid (2-methyl-4-o-tolylazophenyl)amide] results in decreased expression of HSPA2 mRNA (PMID 29704546)
- the compound inhibits the reaction [Estradiol results in increased expression of HSPB1 mRNA] (PMID 11174852, 11179685)
- [Estradiol co-treated with the compound] results in decreased expression of HSPB8 mRNA (PMID 19619570)
- [the compound co-treated with 2-methyl-2H-pyrazole-3-carboxylic acid (2-methyl-4-o-tolylazophenyl)amide] results in decreased expression of HSPB8 mRNA (PMID 29704546)
- the compound promotes the reaction [NRIP1 protein binds to HSPB8 promoter] (PMID 22071320)
- [the compound promotes the reaction [NRIP1 protein binds to HSPB8 promoter]] which results in decreased expression of HSPB8 mRNA (PMID 22071320, 22071320)
- Cycloheximide inhibits the reaction [the compound results in decreased expression of HTATIP2 mRNA] (PMID 11007951)
- 2-methyl-2H-pyrazole-3-carboxylic acid (2-methyl-4-o-tolylazophenyl)amide inhibits the reaction [the compound results in decreased expression of ID1 mRNA] (PMID 29704546)
- [Estradiol co-treated with the compound] results in decreased expression of ID1 mRNA (PMID 19619570)
- 2-methyl-2H-pyrazole-3-carboxylic acid (2-methyl-4-o-tolylazophenyl)amide inhibits the reaction [the compound results in decreased expression of ID3 mRNA] (PMID 29704546)
- 3'-methoxy-4'-nitroflavone inhibits the reaction [the compound results in increased expression of IDO1 mRNA] (PMID 18694728)
- 3'-methoxy-4'-nitroflavone inhibits the reaction [the compound results in increased expression of IDO2 mRNA] (PMID 18694728)
- [Estradiol co-treated with the compound] results in increased expression of IFI27 mRNA (PMID 19619570)
- [Estradiol co-treated with the compound] results in increased expression of IFI44 mRNA (PMID 19619570)
- [Estradiol co-treated with the compound] results in increased expression of IFI44L mRNA (PMID 19619570)
- [Estradiol co-treated with the compound] results in decreased expression of IFI6 mRNA (PMID 19619570)
- [Estradiol co-treated with the compound] results in increased expression of IFIH1 mRNA (PMID 19619570)

Compound: Tetrachlorodibenzodioxin (MeSH D013749)
